Left side:
- 9-hydroxy-octadecanoate [9-hydroxyoctadecanoate]: CHEBI:136286; formula C18H35O3, charge -1; SMILES CCCCCCCCCC(O)CCCCCCCC(=O)[O-]
- 1,2-di-(9Z-octadecenoyl)-sn-glycerol [1,2-dioleoyl-sn-glycerol]: CHEBI:52333; formula C39H72O5, charge 0; SMILES CCCCCCCC/C=C\CCCCCCCC(=O)OC[C@H](CO)OC(=O)CCCCCCC/C=C\CCCCCCCC
Right side:
- 9-(9Z-octadecenoyloxy)-octadecanoate [9-[(9Z)-octadecenoyloxy]octadecanoate]: CHEBI:136282; formula C36H67O4, charge -1; SMILES CCCCCCCC/C=C\CCCCCCCC(=O)OC(CCCCCCCCC)CCCCCCCC(=O)[O-]
- 2-(9Z-octadecenoyl)-glycerol [2-oleoylglycerol]: CHEBI:73990; formula C21H40O4, charge 0; SMILES CCCCCCCC/C=C\CCCCCCCC(=O)OC(CO)CO
Reaction SMILES (left to right): CCCCCCCCCC(O)CCCCCCCC(=O)[O-].CCCCCCCC/C=C\CCCCCCCC(=O)OC[C@H](CO)OC(=O)CCCCCCC/C=C\CCCCCCCC>>CCCCCCCC/C=C\CCCCCCCC(=O)OC(CCCCCCCCC)CCCCCCCC(=O)[O-].CCCCCCCC/C=C\CCCCCCCC(=O)OC(CO)CO
Status: approved, chemically balanced.

Enzymes curated in Swiss-Prot (4 proteins, 4 organisms):
- Homo sapiens (Human): PNPLA2, Patatin-like phospholipase domain-containing protein 2 (Q96AD5; experimental; PMID:35676490)
- Mus musculus (Mouse): Pnpla2, Patatin-like phospholipase domain-containing protein 2 (Q8BJ56; experimental; PMID:35676490)
- Bos taurus (Bovine): PNPLA2, Patatin-like phospholipase domain-containing protein 2 (Q2KI18; by similarity)
- Rattus norvegicus (Rat): Pnpla2, Patatin-like phospholipase domain-containing protein 2 (P0C548; by similarity)

Literature: PMID:35676490

These participants make up RHEA:75031: 9-hydroxy-octadecanoate + 1,2-di-(9Z-octadecenoyl)-sn-glycerol = 9-(9Z-octadecenoyloxy)-octadecanoate + 2-(9Z-octadecenoyl)-glycerol
Specific form of: 9-hydroxy-octadecanoate + a 1,2-diacyl-sn-glycerol = 9-(acyloxy)-octadecanoate + a 2-acylglycerol (RHEA:77995)
